Relations of Homo sapiens CDC25A in HumanCyc, through Pathway Commons
The pairs below are inferred automatically from reactions and complexes. Any citations are for those, not for the pair itself.

CDC25A catalyses a step that precedes the step catalysed by SELENOO [PMID 30270044]; TPST1 [PMID 9501187]; TPST2.